L-methionine biosynthesis via salvage pathway in Thermotoga petrophila (strain ATCC BAA-488 / DSM 13995 / JCM 10881 / RKU-1)

Class: Amino-acid biosynthesis

Sub-pathway: L-methionine from S-methyl-5-thio-alpha-D-ribose 1-phosphate
Step 1 of 6: Methylthioribose-1-phosphate isomerase, gene mtnA (Tpet_0016), UniProt A5IIM2, EC 5.3.1.23
  5-(methylsulfanyl)-alpha-D-ribose 1-phosphate = 5-(methylsulfanyl)-D-ribulose 1-phosphate [RHEA:19989]
  Function: Catalyzes the interconversion of methylthioribose-1-phosphate (MTR-1-P) into methylthioribulose-1-phosphate (MTRu-1-P).
  Evidence for the pathway: by sequence model
